One subsystem of Published model iRS1563, a genome-scale metabolic model of Zea mays: 5 reactions and 27 genes.
The model file names no subsystems; reactions are grouped by the subsystem or pathway that their identifiers have in BiGG, VMH, KEGG or MetaCyc, so a group may be only a fragment of its pathway.

- H2O + 3'-Phosphoadenylyl sulfate → Orthophosphate + Adenylyl sulfate in the cytoplasm. 3'-Phospho-5'-adenylyl sulfate 3'-phosphohydrolase, encoded by LOC100217128 [GRMZM2G033515] or (LOC100217128 [GRMZM2G033515] or LOC100274592 [GRMZM2G432128]).
- H2O + L-Homocysteine ⇌ NH3 + 2-Oxobutanoate + Hydrogen sulfide in the cytoplasm. L-homocysteine hydrogen-sulfide-lyase (deaminating; 2-oxobutanoate-forming), encoded by LOC100276369 [GRMZM2G067265].
- 3 H2O + NADP+ + Hydrogen sulfide ⇌ NADPH + 5 H+ + Sulfite in the cytoplasm. hydrogen-sulfide:NADP+ oxidoreductase, no gene assigned.
- H2O + Oxygen + Sulfite ⇌ H2O2 + Sulfate + H+ in the cytoplasm. Sulfite:oxygen oxidoreductase, encoded by (LOC100501810 [GRMZM2G062151] or AC209987.4_FG002 [AC209987_DOT_4_FG002] or LOC103635008 [GRMZM2G075161] or LOC100194166 [GRMZM2G159353] or LOC100194166 [GRMZM2G159353] or LOC103636404 [GRMZM2G470442] or LOC103635008 [GRMZM2G075161] or LOC100384722 [GRMZM2G143235] or LOC100194166 [GRMZM2G159353] or LOC100194166 [GRMZM2G159353] or LOC100194166 [GRMZM2G159353] or LOC100194166 [GRMZM2G159353] or LOC100194166 [GRMZM2G159353] or LOC100194166 [GRMZM2G159353] or LOC100194166 [GRMZM2G159353] or LOC100194166 [GRMZM2G159353] or LOC100194166 [GRMZM2G159353] or LOC100194166 [GRMZM2G159353] or LOC100194166 [GRMZM2G159353] or LOC100194166 [GRMZM2G159353] or LOC100194166 [GRMZM2G159353] or LOC100194166 [GRMZM2G159353] or LOC100194166 [GRMZM2G159353] or LOC100193331 [GRMZM2G103773] or LOC100194166 [GRMZM2G159353] or LOC100281654 [GRMZM2G140915] or LOC100194166 [GRMZM2G159353] or LOC100194166 [GRMZM2G159353] or LOC100194166 [GRMZM2G159353] or GRMZM2G058925 or LOC100280087 [GRMZM2G015542] or LOC103635008 [GRMZM2G075161] or LOC103638801 [GRMZM2G013956] or LOC103638801 [GRMZM2G013956] or LOC103632819 [GRMZM2G431288] or GRMZM2G013357 or GRMZM2G013357 or GRMZM2G013357 or GRMZM2G013357 or GRMZM2G013357 or GRMZM2G013357 or GRMZM2G013357 or GRMZM2G013357 or GRMZM2G013357 or LOC100193602 [GRMZM2G057086] or LOC100193602 [GRMZM2G057086] or LOC100272666 [GRMZM2G012391] or LOC100126887 [GRMZM2G167986] or LOC100501739 [GRMZM2G013082] or LOC103635008 [GRMZM2G075161] or LOC103635008 [GRMZM2G075161] or LOC100194166 [GRMZM2G159353] or LOC100194166 [GRMZM2G159353] or LOC100194166 [GRMZM2G159353] or LOC100194166 [GRMZM2G159353] or GRMZM2G013357 or LOC100193331 [GRMZM2G103773] or LOC103635008 [GRMZM2G075161] or LOC100273063 [GRMZM2G070109] or GRMZM2G013357 or LOC100194166 [GRMZM2G159353] or LOC100273463 [GRMZM2G350020]) or AC205536.3_FG003 [AC205536_DOT_3_FG003] or LOC100191305 [GRMZM2G004161] or LOC103646156 [GRMZM2G078373] or AC210173.4_FG005 [AC210173_DOT_4_FG005] or LOC100384722 [GRMZM2G143235] or LOC100193331 [GRMZM2G103773] or GRMZM2G012966.
- Sulfite + Reduced ferredoxin → H2O + Oxidized ferredoxin + Hydrogen sulfide in the cytoplasm. Hydrogen-sulfide:ferredoxin oxidoreductase, no gene assigned.

Genes: LOC100217128, LOC100274592, LOC100501810, AC209987.4_FG002, LOC103635008, LOC100194166, LOC103636404, LOC100384722, LOC100193331, LOC100281654, GRMZM2G058925, LOC100280087, LOC103638801, LOC103632819, GRMZM2G013357, LOC100193602, LOC100272666, LOC100126887, LOC100501739, LOC100273063, LOC100273463, AC205536.3_FG003, LOC100191305, LOC103646156, AC210173.4_FG005, GRMZM2G012966, LOC100276369

Subsystem: Sulfur metabolism